Left side:
- dopamine [dopaminium(1+)] (outside): CHEBI:59905; formula C8H12NO2, charge 1; SMILES [NH3+]CCc1ccc(O)c(O)c1
Right side:
- dopamine [dopaminium(1+)] (inside): CHEBI:59905; formula C8H12NO2, charge 1; SMILES [NH3+]CCc1ccc(O)c(O)c1
Reaction SMILES (left to right): [NH3+]CCC1=CC=C(O)C(O)=C1>>[NH3+]CCC1=CC=C(O)C(O)=C1
Status: approved, transport across a membrane, chemically balanced.

Enzymes curated in Swiss-Prot (28 proteins, 8 organisms):
- Homo sapiens (Human): SLC22A2, Solute carrier family 22 member 2 (O15244; experimental; PMID:16581093, PMID:9687576); SLC22A1, Solute carrier family 22 member 1 (O15245; experimental; PMID:35469921); SLC22A3, Solute carrier family 22 member 3 (O75751; experimental; PMID:20858707); VDAC1, Non-selective voltage-gated ion channel VDAC1 (P21796; by similarity); SLC29A4, Equilibrative nucleoside transporter 4 (Q7RTT9; experimental; PMID:15448143, PMID:17121826, PMID:20858707); SLC29A3, Equilibrative nucleoside transporter 3 (Q9BZD2; experimental; PMID:19164483)
- Mus musculus (Mouse): Slc22a1, Solute carrier family 22 member 1 (O08966; experimental; PMID:35469921); Slc22a2, Solute carrier family 22 member 2 (O70577; by similarity); Vdac1, Non-selective voltage-gated ion channel VDAC1 (Q60932; by similarity); Slc29a4, Equilibrative nucleoside transporter 4 (Q8R139; experimental; PMID:23255610); Slc29a3, Equilibrative nucleoside transporter 3 (Q99P65; by similarity); Slc22a3, Solute carrier family 22 member 3 (Q9WTW5; experimental; PMID:18513366)
- Ovis aries (Sheep): VDAC1, Non-selective voltage-gated ion channel VDAC1 (A0A6P7EFR0; experimental; PMID:15254371)
- Rattus norvegicus (Rat): Slc22a3, Solute carrier family 22 member 3 (O88446; experimental; PMID:16581093, PMID:9830022); Slc22a1, Solute carrier family 22 member 1 (Q63089; experimental; PMID:16581093, PMID:9776363); Slc29a3, Equilibrative nucleoside transporter 3 (Q80WK7; by similarity); Slc22a2, Solute carrier family 22 member 2 (Q9R0W2; experimental; PMID:16581093, PMID:9812985); Vdac1, Non-selective voltage-gated ion channel VDAC1 (Q9Z2L0; by similarity)
- Bos taurus (Bovine): SLC29A3, Equilibrative nucleoside transporter 3 (A1A4N1; by similarity); SLC22A1, Solute carrier family 22 member 1 (A7MBE0; by similarity); VDAC1, Non-selective voltage-gated ion channel VDAC1 (P45879; by similarity)
- Oryctolagus cuniculus (Rabbit): SLC22A1, Solute carrier family 22 member 1 (O77504; by similarity); SLC22A2, Solute carrier family 22 member 2 (Q8MJI6; by similarity); VDAC1, Non-selective voltage-gated ion channel VDAC1 (Q9TT15; by similarity)
- Pongo abelii (Sumatran orangutan) (Pongo pygmaeus abelii): SLC22A2, Solute carrier family 22 member 2 (Q5R5H7; by similarity)
- Sus scrofa (Pig): SLC22A2, Solute carrier family 22 member 2 (O02713; by similarity); SLC22A1, Solute carrier family 22 member 1 (Q863T6; by similarity); VDAC1, Non-selective voltage-gated ion channel VDAC1 (Q9MZ16; by similarity)

Literature: PMID:19164483, PMID:16581093

These participants make up RHEA:73863: dopamine(out) = dopamine(in)
Cross-references: Reactome R-HSA-351596.4; Reactome R-HSA-372542.3; Reactome R-HSA-727740.3; Reactome R-HSA-727768.3
